Pathway figure: The upregulation and downregulation of Hes1 in the Notch signaling pathway
Paper: The Effects of Different Factors on the Behavior of Neural Stem Cells. Lixiang Huang, et al. Stem Cells Int. 2017;2017:9497325. PMC5735681, F2
Possible Mus musculus genes, matched automatically to the figure's text: Hes1, Csl, Notch1

Caption: The upregulation and downregulation of Hes1 in the Notch signaling pathway. After the TBI in mice, the RNAi downregulated the expression of Hes1, and the NSCs in the DG differentiated into neurons heavily (the blue arrows). The extracts from the injured spinal cord upregulated the expression of Notch1 and Hes1, activated the Notch signaling pathway, and promoted the proliferation of NSCs (the gray arrows).
